# patatin-like phospholipase domain-containing protein 2
KEGG ortholog K16816
Symbol: PNPLA2, ATGL
EC: 3.1.1.3

Reactions catalysed:
- Triacylglycerol + H2O <=> 1,2-Diacyl-sn-glycerol + Fatty acid (R02250)
- 1,2-Diacyl-sn-glycerol + H2O <=> 1-Acylglycerol + Fatty acid (R02687)

Pathways:
- Glycerolipid metabolism (map00561)
- Metabolic pathways (map01100)
- Biosynthesis of secondary metabolites (map01110)
- Thermogenesis (map04714)
- map04900 (map04900)
- Regulation of lipolysis in adipocytes (map04923)

Modules:
- Acylglycerol degradation (M00098)

Diseases:
- Neutral lipid storage disease with myopathy (H01297)

Functional classification:
- Enzymes > 3. Hydrolases > 3.1  Acting on ester bonds > 3.1.1  Carboxylic-ester hydrolases > 3.1.1.3  triacylglycerol lipase

Genes in model organisms:
- Homo sapiens (human): PNPLA2
- Mus musculus (house mouse): Pnpla2
- Rattus norvegicus (rat): Pnpla2
- Danio rerio (zebrafish): pnpla2

Cross-references:
- GO: 0004806

References:
- Smirnova E et al. ATGL has a key role in lipid droplet/adiposome degradation in mammalian cells. EMBO Rep 7:106-13 (2006) doi:10.1038/sj.embor.7400559
- Zimmermann R et al. Fat mobilization in adipose tissue is promoted by adipose triglyceride lipase. Science 306:1383-6 (2004) doi:10.1126/science.1100747
